SynGO synapse annotation of Kpna1
GO-CAM causal activity model. Organism: Mus musculus.
Rationale: Authors show, using a specific antibody, that importin alpha 1 is present in rat forebrain synaptosomal and PSD fractions. In primary hippocampal cultures, immunoreactivity of importin alpha 1 colocalized with the postsynaptic density marker PSD-95. Altogether, this data supports the localization of importin alpha 1 in the postsynaptic region. 13/6/2017 Pim - Specificity of the antibody is shown in Fig.S3. Experimental description: From M&M and results sections: -Rabbit polyclonal antibodies were generated against mouse importin 1 (mSrp1). -Primary cultured hippocampal neurons were prepared from P0-P1 Black 6 mouse or Sprague-Dawley rat pups. -Synaptosome and postsynaptic density (PSD) fractions were prepared from adult rat forebrain.
Gene products: Kpna1

Annotated activities:
1. activity of Kpna1 [cell fractionation, cell-based assay, confocal microscopy, immunodetection assay, qualitative western immunoblotting: PMID 15603742]
   occurs in: postsynaptic density (part of glutamatergic synapse (part of forebrain)) [PMID 15603742]

2. activity of Kpna1 [cell fractionation, cell-based assay, confocal microscopy, immunodetection assay, qualitative western immunoblotting: PMID 15603742]
   occurs in: postsynaptic density (part of glutamatergic synapse (part of hippocampal formation)) [PMID 15603742]